MNXR192732: lipoyl:hydroperoxide oxidoreductase

Reaction: ROH + Enzyme N6-(lipoyl)lysine + H2O = ROOH + Enzyme N6-(dihydrolipoyl)lysine
Not balanced or not checked.
Compounds:
- ROH (MNXM162349; keggC:C01335), H4O*, charge 0, SMILES [H]O[*]([H])([H])[H]
- Enzyme N6-(lipoyl)lysine (MNXM741250; keggC:C15972), C8H14NOS2*, charge 0, SMILES [*]NC(=O)CCCC[C@@H]1CCSS1
- H2O (WATER; mnx:WATER), H2O, charge 0, SMILES [H]O[H]
- ROOH (MNXM730050; keggC:C15498), H4O2*, charge 0, SMILES [H]OO[*]([H])([H])[H]
- Enzyme N6-(dihydrolipoyl)lysine (MNXM731216; keggC:C15973), C8H16NOS2*, charge 0, SMILES [*]NC(=O)CCCC[C@@H](S)CCS
EC numbers: 1.11.1.28 (lipoyl-dependent peroxiredoxin)

The same reaction in each source database:
- KEGG R12603 (lipoyl:hydroperoxide oxidoreductase): Enzyme N6-(dihydrolipoyl)lysine + ROOH <=> Enzyme N6-(lipoyl)lysine + H2O + ROH
